Text mining of the figure suggests these Homo sapiens genes: NFKB1, CXCL10, CXCL11, CXCL12, CXCL13, CXCL14, CXCL9, PF4, CXCL1, CXCL2, CXCL3, CXCL5, CXCL6, CXCL8, PPBP, SETD2, VEGFA, VEGFB, VEGFC, VEGFD, PGF, KDR, FLT1, PDGFA, PDGFB, PDGFC, PDGFD

Caption: Effects of hypoxia and inflammation on the vascular network. Panel (A) shows hypoxia and inflammation-related angiogenesis in periodontal diseases. Controlling biofilm formation in healthy tissues and effective immune modulation prevents tissue from being exposed to destructive inflammation. In gingivitis, biofilm formation on the tooth surface creates a hypoxic microenvironment in the tissues and increases inflammation and angiogenesis. As a result, increased inflammation and angiogenesis lead to the formation of dental pockets, increased blood flow, edema, and vascular dysfunction. In the periodontitis stage, disrupted angiogenesis, enlarged periodontal pocket, and an expanded lesion are observed. As the angiogenesis becomes pathological, its effect causes vascular hemostasis dysfunction and uncontrolled inflammation. Panel (B) shows the effect of the hypoxic microenvironment in the periodontal pocket on the vascular network. The oxygen tension in the periodontal pocket is constantly changing. Oral pathogens exist in a gradient with time and changing hypoxic environment and undergo a dynamic colonization process. Hypoxia activates its primary mediator, the hypoxia-inducible factor (HIF-1), which is a transcription factor. VEGF expression from the epithelium and periodontal ligaments surrounding the vascular network in the periodontal pocket. At the same time, hypoxia induces inflammation via the NF-kB pathway. Both pathways lead to increased vascular permeability, increased vascularization, and decreased vascular bioavailability.
Paper: Vascular Changes and Hypoxia in Periodontal Disease as a Link to Systemic Complications. Dilek Celik, et al. Pathogens. 2021 Oct;10(10):1280. PMC8541389, F2
Pathway figure: Vascular Changes and Hypoxia in Periodontal Disease as a Link to Systemic Complications
